Pathway figure: NFKB Nucleolar Stress Response Pathway
Paper: The NF-κB Nucleolar Stress Response Pathway. Hazel C. Thoms, et al. Biomedicines. 2021 Sep;9(9):1082. PMC8471347, F1
Possible Homo sapiens genes, matched automatically to the figure's text: COMMD1, RELA, NES, BAX

Caption: Nucleolar sequestration of RelA mediates apoptosis. 1. IκB degradation allows nuclear translocation of RelA/NF-κB complexes. 2. CommD1 is acetylated by p300, allowing it to bind RelA and promote its ubiquitination. 3 and 4. P62 accumulates in the nucleoplasm in response to specific stresses (including proteotoxic stress), binds RelA and other aggresome-related proteins and transports then to nucleolar aggresomes. 5 and 6. Nucleolar RelA causes translocation of nucleophosmin (NPM) to the cytoplasm. There it binds BAX and chaperones BAX to the mitochondria to mediate apoptosis. 7. Schematic of p62 protein domains showing the nucleolar localisation signal (NoLS). PB1-Phox and Bem1 domain; NLS-nuclear localisation signal; ZZ- Zinc finger domain; TB-TRAF6 binding domain; NES-nuclear export signal; LIR-LC3 interacting region; KIR-Keap interacting region; UBA-ubiquitin binding domain. Solid arrows depict main pathway. Dashed arrows represent recruited, facilitating proteins.
